Bordbar2011_HumanErythrocyte_MetabolicNetwork (BioModels MODEL1106080000): Oxidative Phosphorylation
Organism: Homo sapiens
1 reaction and 4 genes.

1. inorganic diphosphatase, EC 3.6.1.1
   H2O + Diphosphate -> H+ + 2 Phosphate  (cytoplasm)
   Genes: Ppa2.1 or Ppa2.2 or Ppa2.3 or Ppa2.4

Genes: Ppa2.1, Ppa2.2, Ppa2.3, Ppa2.4